Text mining of the figure suggests these Caenorhabditis elegans genes: egl-20, lin-17, mig-5, bar-1
Text mining of the figure suggests these Danio rerio genes: gskip, gbp, ctnnb1
Text mining of the figure suggests these Drosophila melanogaster genes: Is, pop, dsh, arm, pan
Text mining of the figure suggests these Homo sapiens genes: GSKIP, WG, CTNNB1
Text mining of the figure suggests these Mus musculus genes: Gskip, pf, Ctnnb1

Caption: GSKIP may play different roles in the Wnt pathway in different species. For C. elegans and Drosophila, due to a lack of the Axin GSK3β-binding motif on either the APR1-PRY1 or APC-Axin complex, GSKIP orthologs (GSKIP-SGG and GSKIP-ZW3) may serve only as scavengers that prevent complex formation. For vertebrates such as Xenopus, D. rerio, and mammals, GSK3β is one of the proteins involved in the formation of the destruction complex with β-catenin. Thus, GSKIP as a negative regulator may play a dual role as a scavenger to prevent GSK3β binding to the destruction complex or as a competitor for the Axin GSK3β-binding site with GBP or FRAT involved in the canonical Wnt pathway. ARMC4 may function as a competitor to APC and β-catenin. In addition, the pangolin protein (TCF/LEF) is involved in the Wnt signaling pathway in pangolins, an intermediate host species for SARS (modified from [, ]).
Paper: Deciphering the evolution of composite-type GSKIP in mitochondria and Wnt signaling pathways. Cheng-Yu Tsai, et al. PLoS One. 2022;17(1):e0262138. PMC8775565, F6
Pathway figure: Physiological implications and importance of both simple-type and composite-type GSKIP in Wnt signaling
